2-[(L-alanin-3-ylcarbamoyl)methyl]-3-(2-aminoethylcarbamoyl)-2-hydroxypropanoate synthase
EC 6.3.2.55
Class: Ligases > Forming carbon-nitrogen bonds > Acid-D-amino-acid ligases (peptide synthases)
Systematic name: 2-[(2-aminoethylcarbamoyl)methyl]-2-hydroxybutanedioate:L-2,3-diaminopropanoate ligase {2-[(L-alanin-3-ylcarbamoyl)methyl]-3-(2-aminoethylcarbamoyl)-2-hydroxypropanoate-forming}
Also called: sbnF (gene name)

Reaction
* ATP + 2-[(2-aminoethylcarbamoyl)methyl]-2-hydroxybutanedioate + L-2,3-diaminopropanoate = AMP + diphosphate + 2-[(L-alanin-3-ylcarbamoyl)methyl]-3-(2-aminoethylcarbamoyl)-2-hydroxypropanoate

Reactions in KEGG
* ATP + 2-[(2-Aminoethylcarbamoyl)methyl]-2-hydroxybutanedioate + L-2,3-Diaminopropanoate <=> AMP + Diphosphate + 2-[(L-Alanin-3-ylcarbamoyl)methyl]-3-(2-aminoethylcarbamoyl)-2-hydroxypropanoate (R12311)

Substrates
* ATP; 2-[(2-aminoethylcarbamoyl)methyl]-2-hydroxybutanedioate; L-2,3-diaminopropanoate

Products
* AMP; diphosphate; 2-[(L-alanin-3-ylcarbamoyl)methyl]-3-(2-aminoethylcarbamoyl)-2-hydroxypropanoate

Pathways
* Biosynthesis of various other secondary metabolites (map00997)
* Metabolic pathways (map01100)
* Biosynthesis of secondary metabolites (map01110)

Comment
* Requires Mg2+. The enzyme, characterized from the bacterium Staphylococcus aureus, is involved in the biosynthesis of the siderophore staphyloferrin B. It belongs to a class of siderophore synthases known as type C nonribosomal peptide synthase-independent synthases (NIS). Type C NIS enzymes recognize esterified or amidated derivatives of carboxylic acids. The enzyme likely forms a 2-[(2-aminoethylcarbamoyl)methyl]-2-hydroxybutanedioate adenylate intermediate prior to ligation.

Orthologs
* 2-[(L-alanin-3-ylcarbamoyl)methyl]-3-(2-aminoethylcarbamoyl)-2-hydroxypropanoate/diaminobutyryl-citryl-ethanolamine synthase (sbnF, acsC, K23374)

History
* EC 6.3.2.55 created 2019

References
* Cheung J et al. Molecular characterization of staphyloferrin B biosynthesis in Staphylococcus aureus. Mol Microbiol 74:594-608 (2009) PMID:19775248
